Methylglyoxal degradation in Prochlorococcus marinus (strain MIT 9303)

Class: Secondary metabolite metabolism

Sub-pathway: (R)-lactate from methylglyoxal
Step 2 of 2: Hydroxyacylglutathione hydrolase, gene gloB (P9303_08221), UniProt A2C7W3, EC 3.1.2.6
  an S-(2-hydroxyacyl)glutathione + H2O = a 2-hydroxy carboxylate + glutathione + H(+) [RHEA:21864]
  Cofactors: Zn(2+)
  Function: Thiolesterase that catalyzes the hydrolysis of S-D-lactoyl-glutathione to form glutathione and D-lactic acid.
  Evidence for the pathway: by sequence model
